MNXR207114: reaction in the MetaNetX namespace

Reaction: (R)-3-Hydroxyoctanoyl-ACP = (2E)-Octenoyl-ACP + H2O
Not balanced or not checked.

The same reaction in each source database:
- VMH r0695: (R)-3-Hydroxyoctanoyl-ACP => Water + (2E)-Octenoyl-ACP
